Caption: a AA stimulation activated NF-κB, which acts as a transcriptional factor of miR-382 and promoted miR-382 expression. MiR-382 negatively regulated PTEN by combining with 3′UTR of pten. Inhibition of PTEN-activated AKT signaling pathway and then played roles in the progression of EMT, release of inflammatory cytokines and deposition of ECM. b Proposed the possible mechanism of AKI-to-CKD. AA treatment induced tubule injury, which would recovery after moderate tubule redifferentiation or would regulate NF-κB/miR-382/PTEN/AKT signaling axis resulting in sustained redifferentiation, EMT and expression of profibrotic signaling. In the process, inflammation response also promoted EMT process and prevented tubule recovery and finally led to tubule atrophy, deposition of ECM and renal interstitial fibrosis.
Paper: Upregulation of miR-382 contributes to renal fibrosis secondary to aristolochic acid-induced kidney injury via PTEN signaling pathway. Xiaoyan Wang, et al. Cell Death Dis. 2020 Aug;11(8):620. PMC7429500, F7
Pathway figure: Upregulation of miR-382 contributes to renal fibrosis secondary to aristolochic acid-induced kidney injury via PTEN signaling pathway
